Cnr1, cannabinoid receptor 1 (brain) (Mus musculus)

Lipid-related gene in the LIPID MAPS Proteome Database (LMP004426). Gene ID 12801. UniProt P47746.

Synonyms: CB-R; CB1; CB1R
Alternate names: cannabinoid receptor 1; brain-type cannabinoid receptor; striatal cannabinoid receptor type 1 protein
Map Location: 4 A5 4 16.28 cM
Function: Involved in cannabinoid-induced CNS effects. Acts by inhibiting adenylate cyclase. Could be a receptor for anandamide. Inhibits L-type Ca(2+) channel current.
Ptm: Palmitoylation at Cys-416 is important for recruitment at both plasma membrane and lipid rafts. {ECO:0000250}.
Similarity: Belongs to the G-protein coupled receptor 1 family. {ECO:0000255 PROSITE-ProRule:PRU00521}.
Subcellular Location: Cell membrane; Multi-pass membrane protein.
Subunit: Interacts (via C-terminus) with CNRIP1. {ECO:0000250}.
KEGG pathways: Rap1 signaling pathway; Retrograde endocannabinoid signaling
GO function: cannabinoid receptor activity (ISS); drug binding (IEA)
GO process: adenylate cyclase-modulating G-protein coupled receptor signaling pathway (ISS); aging (IEA); axonal fasciculation (IMP); glucose homeostasis (IPI); maternal process involved in female pregnancy (IEA); memory (IEA); negative regulation of action potential (IEA); negative regulation of blood pressure (IEA); negative regulation of dopamine secretion (IEA); negative regulation of fatty acid beta-oxidation (IEA); negative regulation of mast cell activation (IEA); negative regulation of nitric-oxide synthase activity (IEA); positive regulation of acute inflammatory response to antigenic stimulus (IEA); positive regulation of apoptotic process (IEA); positive regulation of blood pressure (IEA); positive regulation of fever generation (IEA); positive regulation of neuron projection development (IEA); regulation of feeding behavior (IEA); regulation of insulin secretion (IEA); regulation of penile erection (IEA); regulation of synaptic transmission, GABAergic (IEA); regulation of synaptic transmission, glutamatergic (IEA); response to cocaine (IEA); response to ethanol (IEA); response to lipopolysaccharide (IEA); response to morphine (IEA); response to nicotine (IEA); response to nutrient (IEA); sensory perception of pain (IEA); spermatogenesis (IEA)
GO component: axon (IDA); growth cone (IDA); integral component of membrane (IEA); plasma membrane (IEA)
Domains: Cannabinoid receptor family; Cannabinoid receptor type 1; G protein-coupled receptor, rhodopsin-like; GPCR, rhodopsin-like, 7TM